L-tryptophan degradation via kynurenine pathway in Xanthomonas euvesicatoria pv. vesicatoria (strain 85-10) (Xanthomonas campestris pv. vesicatoria)

Class: Amino-acid degradation

Sub-pathway: L-kynurenine from L-tryptophan
Step 1 of 2: Tryptophan 2,3-dioxygenase, gene kynA (XCV0478), UniProt Q3BYF4, EC 1.13.11.11
  L-tryptophan + O2 = N-formyl-L-kynurenine [RHEA:24536]
  Cofactors: heme
  Function: Heme-dependent dioxygenase that catalyzes the oxidative cleavage of the L-tryptophan (L-Trp) pyrrole ring and converts L-tryptophan to N-formyl-L-kynurenine. Catalyzes the oxidative cleavage of the indole moiety.
  Evidence for the pathway: by sequence model
